GSTO1
Organism: Homo sapiens
Identifier: P78417
Protein name: Glutathione S-transferase omega-1

Regulation collected from pathway and interaction resources:
AR (Androgen receptor) regulates transcription of GSTO1 [HTRIdb; PMID 20610535]
Transcription factors without a cited paper, each regulates transcription of GSTO1: NFE2L2 [HOCOMOCO, JASPAR, KEGG, DoRothEA confidence C]
Binding partners, no direction known: CEP126 [HPRD, SPIKE; PMID 16169070, 17145710]; EEF1G [HPRD, SPIKE; PMID 16169070]; KAT5 [HPRD, SPIKE; PMID 16169070]; SETDB1 [HPRD, SPIKE; PMID 16169070]

Intercellular roles and location: intracellular, ligand, receptor